# Interferon alpha receptor-ligand complex, IFNA21 variant
Organism: Homo sapiens
Complex Portal accession: CPX-6006
Also called: Type I interferon receptor-ligand complex; Type I IFN receptor-ligand complex; Interferon alpha beta receptor-ligand complex; IFNAR complex
Assembly: Heterotrimer

Receptor-ligand complex whose formation is triggered in response to viruses, bacteria or microbial nucleic acids to engage downstream signalling pathways that activate innate and adaptive immune responses. Following complex assembly TYK2 (P29597) and/or members of the JAK family of tyrosine-protein kinases are activated by reciprocal transphosphorylation. Subsequently, they phosphorylate several tyrosine residues in the membrane-distal, intracellular domains of IFNAR1 and IFNAR2, which, in turn, recruit further effector proteins that propagate downstream signalling.

Properties: There are three different types of IFNs (I–III), and the type I IFNs are the largest family. It can be divided into five classes (IFN-alpha, beta, epsilon, kappa and omega), of which IFN-alpha can be further divided into 12 subtypes (IFNA1,2,4,5,6,7,8,10,14,16,17,21). IFNAR1 and IFNAR2 are present as monomers at the plasma membrane of unstimulated cells. Upon stimulus induction (e.g. viral infection), type I IFNs bind IFNAR1 and IFNAR2 triggering the formation of an active signalling complex.

Gene Ontology: type I interferon signaling pathway (GO:0060337); type I interferon receptor activity (GO:0004905); cellular response to virus (GO:0098586); protein tyrosine kinase activity (GO:0004713)

Components:
IFNA21 (Interferon alpha-21, UniProt P01568), 1 copy
IFNAR1 (Interferon alpha/beta receptor 1, UniProt P17181), 1 copy
IFNAR2 (Interferon alpha/beta receptor 2, UniProt P48551), 1 copy

Evidence: biological system reconstruction evidence based on paralogy evidence used in manual assertion (ECO:0005546)
References: PMID 30936491, PMID 23046138